Pathway figure: DNA in extracellular vesicles: from evolution to its current application in health and disease
Paper: DNA in extracellular vesicles: from evolution to its current application in health and disease. Jamal Ghanam, et al. Cell Biosci. 2022;12:37. PMC8961894, F1
Text mining of the figure suggests these Homo sapiens genes: CD63, CD9, CD81, RAB31, SAMD9L
Text mining of the figure suggests these Mus musculus genes: Ds, Rab7, Cd63, Cd9, Cd81, Rab31

Caption: Extracellular vesicles release is a highly organized and conserved phenomenon. b Cells release a wide range of extracellular vesicles, including large EVs like microvesicles and apoptotic bodies, small EVs known as exosomes, and small particles (< 50 nm) recently named exomeres. a Up to date biogenesis pathways of small EVs: 1 tetraspanin-enriched microdomains; 2 Sendycan-syntenin-ALIX: The cytosolic adaptor syntenin reacts with sendycan through its PDZ domains and with ALIX via three LYPXnL motifs. In turn, ALIX binds to ESCRT-III, which promotes intraluminal vesicle budding. ESCRT-0 and ESCRT-I recruit the small EVs cargo, while Rab27 helps the multi-vesicular body (MVB) fusion with the cell membrane; 3 MVB could be directed to lysosomes for degradation with the help of RAB7, RAB5, and the autophagy-related protein LC3. As a new ESCRT-independent pathway for small EVs biogenesis, RAB31 has been found to recruit GTPase-activating protein (TBC1D2B) that inactivates RAB7 and thereby favors EVs content secretion rather than the degradation in lysosomes. 4 Sphingomyelinase catalyzes the conversion of sphingomyelin to ceramide and phosphorylcholine. Ceramide enriched endosomes tend to form inward buds ending in ILV formation
